Leucine Biosynthesis (PW000811)

Organism: Escherichia coli K-12 MG1655
Source: ECMDB

Proteins:
2-isopropylmalate synthase (leuA, b0074, P09151); 3-isopropylmalate dehydratase large subunit (leuC, b0072, P0A6A6); 3-isopropylmalate dehydratase small subunit (leuD, b0071, P30126); 3-isopropylmalate dehydrogenase (leuB, b0073, P30125); Aromatic-amino-acid aminotransferase (tyrB, b4054, P04693); Branched-chain-amino-acid aminotransferase (ilvE, b3770, P0AB80); D-malate dehydrogenase [decarboxylating] (dmlA, b1800, P76251); Uncharacterized protein YbjE (ybjE, b0874, P75826)

Metabolites:
2-Isopropyl-3-oxosuccinate; 2-Isopropylmalic acid; 3-Isopropylmalate; 3-Methyl-2-oxovaleric acid; Acetyl-CoA; Carbon dioxide; Coenzyme A; Hydrogen ion; Isopropylmaleate; Ketoleucine; L-Glutamate; L-Leucine; NAD; NADH; Oxoglutaric acid; Water

Reactions of these enzymes among the pathway's metabolites:
1. 3-Methyl-2-oxovaleric acid + Water + Acetyl-CoA => Coenzyme A + Hydrogen ion + 2-Isopropylmalic acid; enzyme: 2-isopropylmalate synthase (leuA)
2. 2-Isopropylmalic acid => Water + Isopropylmaleate; enzyme: 3-isopropylmalate dehydratase large subunit (leuC), 3-isopropylmalate dehydratase small subunit (leuD)
3. Isopropylmaleate + Water => 3-Isopropylmalate; enzyme: 3-isopropylmalate dehydratase large subunit (leuC), 3-isopropylmalate dehydratase small subunit (leuD)
4. 3-Isopropylmalate => Isopropylmaleate + Water (PMID 22102590); enzyme: 3-isopropylmalate dehydratase large subunit (leuC)
5. 3-Isopropylmalate + NAD => NADH + Hydrogen Ion + 2-Isopropyl-3-oxosuccinate; enzyme: 3-isopropylmalate dehydrogenase (leuB), D-malate dehydrogenase [decarboxylating] (dmlA)